Dual specificity mitogen-activated protein kinase kinase 4 (MAP2K4, UniProt P45985)

Organism: Homo sapiens
EC: 2.7.12.2

Function
Dual specificity protein kinase which acts as an essential component of the MAP kinase signal transduction pathway. Essential component of the stress-activated protein kinase/c-Jun N-terminal kinase (SAP/JNK) signaling pathway. With MAP2K7/MKK7, is the one of the only known kinase to directly activate the stress-activated protein kinase/c-Jun N-terminal kinases MAPK8/JNK1, MAPK9/JNK2 and MAPK10/JNK3. MAP2K4/MKK4 and MAP2K7/MKK7 both activate the JNKs by phosphorylation, but they differ in their preference for the phosphorylation site in the Thr-Pro-Tyr motif. MAP2K4 shows preference for phosphorylation of the Tyr residue and MAP2K7/MKK7 for the Thr residue. The phosphorylation of the Thr residue by MAP2K7/MKK7 seems to be the prerequisite for JNK activation at least in response to proinflammatory cytokines, while other stimuli activate both MAP2K4/MKK4 and MAP2K7/MKK7 which synergistically phosphorylate JNKs. MAP2K4 is required for maintaining peripheral lymphoid homeostasis. The MKK/JNK signaling pathway is also involved in mitochondrial death signaling pathway, including the release cytochrome c, leading to apoptosis. Whereas MAP2K7/MKK7 exclusively activates JNKs, MAP2K4/MKK4 additionally activates the p38 MAPKs MAPK11, MAPK12, MAPK13 and MAPK14.

Reactions it takes part in
Ras-related C3 botulinum toxin substrate 1 => Dual specificity mitogen-activated protein kinase kinase 4 + Dual specificity mitogen-activated protein kinase kinase 7 + Dual specificity mitogen-activated protein kinase kinase 3 + Dual specificity mitogen-activated protein kinase kinase 6
Dual specificity mitogen-activated protein kinase kinase 4 + Dual specificity mitogen-activated protein kinase kinase 7 => Mitogen-activated protein kinase 8

Regulation
Mitogen-activated protein kinase 1 activates (+) Dual specificity mitogen-activated protein kinase kinase 4
Mitogen-activated protein kinase kinase kinase 1 without Magnesium activates (+) Dual specificity mitogen-activated protein kinase kinase 4
Dual specificity mitogen-activated protein kinase kinase 4 activates (+) Mitogen-activated protein kinase 8 without Magnesium
TGF-beta-activated kinase 1 and MAP3K7-binding protein 2 activates (+) Dual specificity mitogen-activated protein kinase kinase 4
Dual specificity mitogen-activated protein kinase kinase 4 activates (+) Mitogen-activated protein kinase kinase kinase 9
Mitogen-activated protein kinase kinase kinase 9 activates (+) Dual specificity mitogen-activated protein kinase kinase 4
Dual specificity mitogen-activated protein kinase kinase 4 activates (+) Mitogen-activated protein kinase 14 with Magnesium